DDHD2: innate immunity interactions
Curated in InnateDB. Organism: Homo sapiens.

APP interacts with DDHD2 (physical association). protein array, PMID 21832049